Relations of Homo sapiens ARHGEF11 in NCI Pathway Interaction Database, through Pathway Commons
The pairs below are inferred automatically from reactions and complexes. Any citations are for those, not for the pair itself.

ARHGEF11 changes the state of RHOA [PMID 1907371, 7479768, 7721814, 7753201, 8276860, 8297393 and 110 more].